Organism: Escherichia coli K-12 MG1655
General function: transcription, DNA-templated
Specific function: Activates transcription of the aaeXAB operon.

Gene Ontology
Function: DNA binding; DNA-templated transcription, initiation; regulation of transcription, DNA-templated; sequence-specific DNA binding transcription factor activity; transcription, DNA-templated

Protein: HTH-type transcriptional activator AaeR (aaeR, b3243, UniProt P67662)